Organism: Drosophila melanogaster

Components:
- HipHop (HP1-HOAP-interacting protein, UniProt Q7JWP6)
- cav (Telomere-binding protein cav, UniProt Q95RV2)

Evidence: physical interaction evidence used in manual assertion (ECO:0000353); intact:EBI-7703397
References: PMID 20057353, PMID 34813587

Complex: HipHop-HOAP telomere-capping complex
Complex Portal accession: CPX-8939

Binds to the double stranded portion of telomeric chromatin and recruits Su(var)205/Heterochromatin Protein 1 (P05205), a structural component of heterochromatin involved in gene repression, to telomeres. Also recruits the MTV complex (CPX-8944) to form the terminin telomere-capping complex, which binds to chromosome ends in a sequence-independent manner and prevents telomere fusion.

Gene Ontology: protection from non-homologous end joining at telomere (GO:0031848); chromosome, telomeric region (GO:0000781); telomere cap complex (GO:0000782)